Compound: Kukoamine A
KEGG compound C17615

Properties:
  Formula: C28H42N4O6
  Exact mass: 530.3104
  Mol weight: 530.66

Cross-references:
  PubChem: 96023959
  ChEBI: 81220
  KNApSAcK: C00028433
  NIKKAJI: J11.311E
